A human gene variant entry

## Variations
mutations; OmimVar: 602642

## Networks
TNF signaling (nt06516)

## Diseases
Osteopetrosis (H00436)

Name of this variant: TNFSF11 mutation
KEGG variant 8600v1, Homo sapiens
Type: Loss of function
Gene: TNFSF11  tumor necrosis factor ligand superfamily member 11 isoform 1

## References
Sobacchi C et al. Osteoclast-poor human osteopetrosis due to mutations in the gene encoding RANKL. Nat Genet 39:960-2 (2007) doi:10.1038/ng2076
